5F-ADB cannabinoid
Mus musculus, Comparative Toxicogenomics Database, MeSH C000616976

Interactions in context:
- 5F-ADB cannabinoid binds to and results in increased activity of CNR1 protein (PMID 35201352)
- 5F-ADB cannabinoid metabolite binds to and results in increased activity of CNR1 protein (PMID 35201352)
- Rimonabant inhibits the reaction [5F-ADB cannabinoid binds to and results in increased activity of CNR1 protein] (PMID 35201352)
- Rimonabant inhibits the reaction [5F-ADB cannabinoid metabolite binds to and results in increased activity of CNR1 protein] (PMID 35201352)

Effects on cell and tissue processes:
- 5F-ADB cannabinoid metabolite results in decreased walking behavior (PMID 35201352)
